Regulon: FadP regulon
Organism: Delftia acidovorans SPH-1
Source: RegPrecise 3
Regulator type: Transcription factor
Size: 17 genes in 4 operons
Method: comparative genomics reconstruction; positions are relative to the first gene's start codon
Biological process: Fatty acid degradation
Regulator family: TetR
Regulator locus tag: Daci_1336
Regulog: FadP - Comamonadaceae

Regulated operons:
Operon fadP-acdH-Daci_1338-acdB-acdA-Daci_1341-Daci_1342-echH
  Site: TAGCACGAACGTTCGT at -33 (score 5)
  fadP (Daci_1336): Predicted transcriptional regulator for fatty acid degradation FadP, TetR family
  acdH (Daci_1337): Acyl-CoA dehydrogenase (EC 1.3.99.3)
  Daci_1338: hypothetical protein
  acdB (Daci_1339): Enoyl-CoA hydratase (EC 4.2.1.17) / 3,2-trans-enoyl-CoA isomerase (EC 5.3.3.8) / 3-hydroxyacyl-CoA dehydrogenase (EC 1.1.1.35)
  acdA (Daci_1340): 3-ketoacyl-CoA thiolase (EC 2.3.1.16) @ Acetyl-CoA acetyltransferase (EC 2.3.1.9)
  Daci_1341: alpha/beta hydrolase-like
  Daci_1342: TesB-like acyl-CoA thioesterase 2
  echH (Daci_1343): Enoyl-CoA hydratase (EC 4.2.1.17)
Operon etfB-etfA-Daci_2392-acdH2-Daci_2394
  Site: TGGCACGATCGTTCTT at -138 (score 5.2)
  etfB (Daci_2390): Electron transfer flavoprotein, beta subunit
  etfA (Daci_2391): Electron transfer flavoprotein, alpha subunit
  Daci_2392: Extracellular ligand-binding receptor
  acdH2 (Daci_2393): Acyl-CoA dehydrogenase (EC 1.3.99.3)
  Daci_2394: Dioxygenases related to 2-nitropropane dioxygenase
Operon etfD
  Site: CCGAACGAACGTTCGG at -60 (score 4.5)
  etfD (Daci_4310): Electron transfer flavoprotein-ubiquinone oxidoreductase (EC 1.5.5.1)
Operon fadB-fadA-acdH3
  Site: TCGCACGATCGTTCTT at -41 (score 5.5)
  fadB (Daci_3313): Enoyl-CoA hydratase (EC 4.2.1.17) / Delta(3)-cis-delta(2)-trans-enoyl-CoA isomerase (EC 5.3.3.8) / 3-hydroxyacyl-CoA dehydrogenase (EC 1.1.1.35) / 3-hydroxybutyryl-CoA epimerase (EC 5.1.2.3)
  fadA (Daci_3314): 3-ketoacyl-CoA thiolase (EC 2.3.1.16)
  acdH3 (Daci_3315): Acyl-CoA dehydrogenase (EC 1.3.99.3)
